iAM_Pv461: Propanoate metabolism
Organism: Plasmodium vivax Sal-1
1 reaction and 1 gene.
The model file names no subsystems; reactions are grouped by the subsystem or pathway that their identifiers have in BiGG, VMH, KEGG or MetaCyc, so a group may be only a fragment of its pathway.

1. Acetyl-CoA synthase (propionate) (ACS2), EC 6.2.1.17
   ATP + CoA + Propionate (n-C3:0) -> AMP + Propanoyl-CoA + Diphosphate  (cytosol)
   Genes: PVX_114495
   MetaNetX MNXR95222